Reaction: C141 Medium chain length Polyhydroxyalkanoate + H2O = Pre existent Polyhydroxyalkanoate granule + 3 hydroxy cis myristol 7 en
Not balanced or not checked.
Compounds:
- C141 Medium chain length Polyhydroxyalkanoate (MNXM1092041; biggM:C141aPHA)
- H2O (WATER; mnx:WATER), H2O, charge 0, SMILES [H]O[H]
- Pre existent Polyhydroxyalkanoate granule (MNXM1092425; biggM:PHAg)
- 3 hydroxy cis myristol 7 en (MNXM1092437; biggM:R_3hcmrs7e)

The same reaction in each source database:
- BiGG: H+ + Pre existent Polyhydroxyalkanoate granule + 3 hydroxy cis myristol 7 en = H2O H2O + C141 Medium chain length Polyhydroxyalkanoate

Names: Poly 3 hydroxyalkanoate depolymerase C141

Source identifiers: BiGG PHADPC141
MetaNetX MNXR160588
